Ouabain effects in cultured human skeletal muscle cells
Ouabain Suppresses IL-6/STAT3 Signaling and Promotes Cytokine Secretion in Cultured Skeletal Muscle Cells. Sergej Pirkmajer, et al. Front Physiol. 2020;11:566584. PMC7544989, F10

Overview of ouabain effects in cultured human skeletal muscle cells. (A) In the first phase (1–6 h), ouabain stimulates proteolysis of NKA and starts to suppress the basal phosphorylation of STAT3 and the HIF-1 pathway. The Akt pathway is activated. (B) In the second phase (6–12 h), ouabain activates the ERK1/2 pathway, possibly via Src-dependent and independent mechanisms, as well as the mTOR pathway. (C) In the third phase (12–24 h), ouabain upregulates expression of NKAα1 (ATP1A1 gene) as well as expression and secretion of IL-6. The IL-6/STAT3 and the HIF-1 pathways are markedly suppressed (Note: Alterations in the [K+]i:[Na+]i ratio are inferred based on the published data. The thickness of lines indicates the intensity of the effects).

Automatic matches of the figure's words to Homo sapiens gene names (unchecked): STAT3, SRC, ATP1A1
